# IGLC1
Organism: Homo sapiens
Identifier: P0CG04
Protein name: Immunoglobulin lambda constant 1

Regulation collected from pathway and interaction resources:
AR (Androgen receptor) regulates transcription of IGLC1 [HTRIdb; PMID 20610535]
FOXP3 (Forkhead box protein P3) regulates transcription of IGLC1 [HTRIdb; PMID 20554955]
Binding partners, no direction known: IGHG1 [HINT, Lit-BM-17; PMID 15174051, 9530559]; SGTA [HPRD, SPIKE; PMID 16189514, 16713569]; UBQLN1 [HPRD, SPIKE; PMID 16189514, 16713569]; UBQLN4 [HPRD, SPIKE; PMID 16713569]

Intercellular roles and location: cell surface, extracellular, ligand, plasma membrane, secreted